Regulon: SCO2954 regulon
Organism: Streptomyces coelicolor A3(2)
Source: Abasy Atlas

Activated targets (8):
- SCO2217: weak evidence
- SCO0752: weak evidence
- SCO0930: weak evidence
- SCO2408: weak evidence
- SCO2954: weak evidence
- SCO6650: weak evidence
- SCO0732: weak evidence
- SCO1356: weak evidence
